Reaction: flavanone,2-oxoglutarate:oxygen oxidoreductase (dehydrating)
KEGG reaction R07367

## Equation
Flavanone + 2-Oxoglutarate + Oxygen <=> Flavone + Succinate + CO2 + H2O

## Compounds
* H2O (C00001, H2O)
* Oxygen (C00007, O2)
* CO2 (C00011, CO2)
* 2-Oxoglutarate (C00026, C5H6O5)
* Succinate (C00042, C4H6O4)
* Flavanone (C00766, C15H12O2)
* Flavone (C15608, C15H10O2)

## Substrate-product pairs
* Flavanone / Flavone (RC00717)

## Enzymes
* flavone synthase I (EC 1.14.20.5)

## Cross-references
* RHEA: 10451
